Tetraacyldisaccharide 4'-kinase (gene LPXK, UniProt Q6G4R6, HMDBP13714); also called Lipid A 4'-kinase

Organism: Bartonella henselae str. Houston-1
EC: 2.7.1.130
Specific function: Transfers the gamma-phosphate of ATP to the 4'-position of a tetraacyldisaccharide 1-phosphate intermediate (termed DS-1-P) to form tetraacyldisaccharide 1,4'-bis-phosphate (lipid IVA).
Domains: LpxK (PF02606)

Pathways
lipid IV(A) biosynthesis; Lipopolysaccharide biosynthesis (map00540)

Associated metabolites
Lipid IVA

Gene Ontology
Biological process: lipid A biosynthetic process
Molecular function: ATP binding; tetraacyldisaccharide 4'-kinase activity

References
PMID 15210978